RAB11FIP3 (RAB11 family interacting protein 3 (class II))
Signalling relations curated in SPIKE. Organism: Homo sapiens.

Interacts with: RAB11A [PMID 18511905]; RACGAP1 [PMID 18511905]